# histidinol-phosphatase (PHP family)
KEGG ortholog K04486
Symbol: hisK, hisJ
EC: 3.1.3.15

Reactions catalysed
* L-Histidinol phosphate + H2O <=> L-Histidinol + Orthophosphate (R03013)

Pathways
* Histidine metabolism (map00340)
* Metabolic pathways (map01100)
* Biosynthesis of secondary metabolites (map01110)
* Biosynthesis of amino acids (map01230)

Modules
* Histidine biosynthesis, PRPP => histidine (M00026)

Functional classification
* Enzymes > 3. Hydrolases > 3.1  Acting on ester bonds > 3.1.3  Phosphoric-monoester hydrolases > 3.1.3.15  histidinol-phosphatase

Genes in model organisms
* Saccharomyces cerevisiae (budding yeast): HIS2
* Bacillus subtilis subsp. subtilis 168: hisJ
* Schizosaccharomyces pombe (fission yeast): SPOM_SPCC1672.01

Cross-references
* COG: COG1387
* GO: 0004401

References
* Delorme C et al. Histidine biosynthesis genes in Lactococcus lactis subsp. lactis. J Bacteriol 174:6571-9 (1992) PMID:1400209
* le Coq D et al. Histidinol phosphate phosphatase, catalyzing the penultimate step of the histidine biosynthesis pathway, is encoded by ytvP (hisJ) in Bacillus subtilis. J Bacteriol 181:3277-80 (1999) doi:10.1128/JB.181.10.3277-3280.1999
